Type: small molecule
Organism: Homo sapiens

Curated causal relations that act on it:
INPP5D (Phosphatidylinositol 3,4,5-trisphosphate 5-phosphatase 1) up-regulates the quantity of [this small molecule] by chemical modification.
  Evidence (PMID 23650141; Homo sapiens): PtdIns(3,4)P2 is commonly reported as a product of the SH2 domain-containing inositol 5-phosphatases 1/2 (SHIP1 and SHIP2) that dephosphorylate PtdIns(3,4,5)P3 at the 5-position

INPP4B (Inositol polyphosphate 4-phosphatase type II) down-regulates the quantity of [this small molecule] by chemical modification.
  Evidence (PMID 21127264; Homo sapiens): Collectively this data indicates INPP4B is the only PtdIns(3,4)P2 4-phosphatase expressed in breast cancer cells and suggests a correlation between INPP4B and hormone receptor status in human breast cancer

Regulated entity: phosphatidylinositol bisphosphate
Identifier: CHEBI:37328